Mll1683 regulon
Mesorhizobium loti MAFF303099, RegPrecise 3

Biological process: Sugar utilization
Regulator family: LacI
Regulator locus tag: mll1683
Regulog: Mll1683 - Rhizobiales
Regulator type: Transcription factor
Size: 4 genes in 1 operons
Method: comparative genomics reconstruction; positions are relative to the first gene's start codon

Regulated operons:
Operon mll1682-mll1680-mll1679-mll1678
  Site: CTATGGTAGCGCTACCATTT at -313 (score 5.9)
  mll1682: sugar ABC transporter, substrate-binding protein
  mll1680: sugar ABC transporter, ATP-binding protein
  mll1679: sugar ABC transporter, permease protein
  mll1678: sugar ABC transporter, permease protein
